Organism: Mus musculus
Source: PhosphoSitePlus regulatory sites

Modified sites with a known effect (1):
- S52 phosphorylation: MILLSELsRRRIRSI | domain S1 | function: activity, induced; activity, inhibited | process: apoptosis, induced; transcription, induced; transcription, altered; neural plasticity; cell differentiation, altered; translation, altered; autophagy, induced; apoptosis, inhibited; cytoskeletal reorganization; translation, induced; cell growth, altered; translation, inhibited | PMID 11430820; 12176355; 15184376; 17325203; 18063576; 19181853; 20559319; 20660158; 20924113; 23624402; 26549106; 27409837; 32513922; 32843478; 33029009; 33029011; 33361822; 33567340; 34092754; 34560245; 34647267; 35466425; 35501370; 35758650; 37590136; 38159280

Protein: Eif2s1 (eukaryotic translation initiation factor 2, subunit 1 alpha)
Protein type: RNA-binding; Translation; Translation initiation
UniProt: Q6ZWX6
